EC 1.2.5.1: pyruvate dehydrogenase (quinone) (BRENDA) (part 1 of 2)
Synonyms: EC 1.2.2.2, ECPOX, POX, poxB, POXEC, pqo, pyruvate (quinone) dehydrogenase, pyruvate oxidase, pyruvate oxidase B, pyruvate:quinone oxidoreductase, pyruvate:ubiquinone-8-oxidoreductase, ubiquinione-dependent pyruvate oxidase, ubiquinone-dependent pyruvate oxidase
BRENDA pathways: acetate fermentation
KEGG pathways: Pyruvate metabolism
MetaCyc pathways: pyruvate to cytochrome bd oxidase electron transfer; pyruvate to cytochrome bo oxidase electron transfer

Protein:
- Escherichia coli, Pediococcus pseudomonas, Corynebacterium glutamicum, Escherichia coli K-12, Escherichia coli CG3, Corynebacterium glutamicum aceE A16, Corynebacterium glutamicum ATCC 13032, Thauera humireducens, Thauera humireducens SgZ-1, Sulfurospirillum multivorans [Blake 1978, Williams 1961, Cunningham 1971, Kiuchi 1984, Bertagnolli 1993, Koland 1984, Grabau 1986a, Chang 1997, Marchal 2001, Schreiner 2006, Cunningham 1975, Recny 1982, Carter 1985, Mather 1985, Bertagnolli 1991, Wang 1991, Grabau 1986b, Hamilton 1986, Buchholz 2013, Wieschalka 2012, Ma 2015, Borisov 2015, Li 2014, Steinsiek 2014, Goris 2015]
- N87; Lacticaseibacillus casei [Ianniello 2016]
- poxB (P07003); Escherichia coli [BRENDA reference 700962]

Reaction and mechanism:
- pyruvate + ubiquinone + H2O = acetate + CO2 + ubiquinol (enzyme also catalyzes the formation of acetoin from pyruvate and acetaldehyde); Escherichia coli [Bertagnolli 1993]

Natural substrates and products:
- pyruvate + a quinone -> acetate + CO2 + a quinol; Corynebacterium glutamicum [Schreiner 2006]
- pyruvate + ferricytochrome b1 + H2O -> acetate + CO2 + ferrocytochrome b1; Escherichia coli [Recny 1982]
- pyruvate + ferricytochrome b1 + H2O -> acetate + CO2 + ferrocytochrome b1 (the natural electron acceptor for the reduced enzyme is a cell-membrane-associated electron transport system including both ubiquinone-6- and cytochrome b1, with oxygen being the terminal electron acceptor); Escherichia coli [Blake 1978]
- pyruvate + quinone + H2O -> acetate + CO2 + quinol; Sulfurospirillum multivorans [Goris 2015]
- pyruvate + ubiquinol-6 + H2O -> acetate + CO2 + ubiquinol-6 (the natural electron acceptor for the reduced enzyme is a cell-membrane-associated electron transport system including both ubiquinone-6 and cytochrome b1, with oxygen being the terminal electron acceptor); Escherichia coli [Blake 1978]
- pyruvate + ubiquinone + H2O -> acetate + CO2 + ubiquinol; Corynebacterium glutamicum, Corynebacterium glutamicum aceE A16, Escherichia coli [Buchholz 2013, Steinsiek 2014]
- pyruvate + ubiquinone + H2O => acetate + CO2 + ubiquinol; Corynebacterium glutamicum, Corynebacterium glutamicum ATCC 13032 [Wieschalka 2012]
- pyruvate + ubiquinone-6 + H2O -> acetate + CO2 + ubiquinol-6; Escherichia coli [Recny 1982]
- pyruvate + ubiquinone-8 + H2O -> acetate + CO2 + ubiquinol-8; Escherichia coli [BRENDA reference 700962, Grabau 1986a]
- pyruvate + ubiquinone-8 -> acetate + CO2 + ubiquinol-8 (binding to the phospholipid bilayers is essential for PoxB function in vivo, since ubiquinone, the natural electron acceptor of the enzyme, is dissolved within the membfrane lipid bilayer); Escherichia coli [Chang 1997]
- pyruvate + ubiquinone-8 -> acetate + CO2 + ubiquinol-8 (the role of quinones in the pyruvate oxidase system is investigated in this paper); Escherichia coli [Koland 1984]

Substrates and products:
- pyruvate + 9,10-anthraquinone-2,6-disulfonic acid + H2O -> acetate + CO2 + ?; Thauera humireducens, Thauera humireducens SgZ-1 [Ma 2015]
- pyruvate + dimethylmenoquinone + H2O -> acetate + CO2 + dimethylmenoquinol; Escherichia coli [Borisov 2015]
- pyruvate + ferricyanide + H2O -> acetate + CO2 + ferrocyanide; Escherichia coli, Escherichia coli K-12 [Blake 1978, Williams 1961, BRENDA reference 700962, Marchal 2001, Cunningham 1975, Recny 1982, Wang 1991]
- pyruvate + ferricyanide + H2O -> acetate + CO2 + ferrocyanide (addition of 1% lauric acid); Escherichia coli, Escherichia coli CG3 [Hamilton 1986]
- pyruvate + ferricyanide + H2O -> acetate + CO2 + ferrocyanide (enzyme also catalyzes the formation of acetoin from pyruvate and acetaldehyde); Escherichia coli [Bertagnolli 1993]
- pyruvate + ferricyanide -> acetate + CO2 + ferrocyanide (activity assayed photometrically by monitoring the reduction of 2,6-dichloroindophenol); Escherichia coli [Chang 1997]
- pyruvate + ferricytochrome b1 + H2O -> acetate + CO2 + ferrocytochrome b1; Escherichia coli [Williams 1961]
- pyruvate + menaquinone + H2O -> acetate + CO2 + menaquinol; Escherichia coli [Borisov 2015]
- pyruvate + oxidized 2,6-dichloroindophenol + H2O -> acetate + CO2 + reduced 2,6-dichloroindophenol; Escherichia coli [Cunningham 1971]
- pyruvate + oxidized 2,6-dichloroindophenol -> acetate + CO2 + reduced 2,6-dichloroindophenol (activity assayed photometrically by monitoring the reduction of 2,6-dichloroindophenol, pH 6.0, 40°C); Corynebacterium glutamicum [Schreiner 2006]
- pyruvate + ubiquinone + H2O -> acetate + CO2 + ubiquinol; Escherichia coli [Borisov 2015]
- pyruvate + ubiquinone-30 + H2O -> acetate + CO2 + ubiquinol-30 (ubiquinone-30 is rapidly reduced by pyruvate oxidase only in the presence of palmitic acid); Escherichia coli [Kiuchi 1984]
- pyruvate + ubiquinone-8 + H2O -> acetate + CO2 + ubiquinol-8; Escherichia coli [Carter 1985]

Cofactors:
- FAD; Escherichia coli [Williams 1961, Recny 1982]
- FAD (role for FAD in acetoin formation is based on a structural requirement. In the acetoin reaction, FAD does not participate in a redox function); Escherichia coli, Pediococcus pseudomonas [Bertagnolli 1993]
- thiamine diphosphate; Escherichia coli [Wang 1991]
- thiamine diphosphate (required); Escherichia coli [Hamilton 1986]

Metals and ions:
- alpha-chymotrypsin (20 micromol/ml, wild-type enzyme and the mutant poxB4 are activated 15- and 70fold, respectively, and the mutant poxB3 is activated 14fold); Escherichia coli K-12 [Cunningham 1975]
- anionic detergents (the enzyme activity is stimulated 20- to 50fold, if the enzyme is removed from the membrane particulate fraction of the cell by incubation with a wide variety of amphiphiles); Escherichia coli [Blake 1978]
- Cationic detergents (the enzyme activity is stimulated 20- to 50fold, if the enzyme is removed from the membrane particulate fraction of the cell by incubation with a wide variety of amphiphiles); Escherichia coli [Blake 1978]
- Mg2+ (as cofactor); Escherichia coli [Wang 1991]
- Mn2+ (divalent metal ion required); Escherichia coli [Hamilton 1986]
- SDS (20 microM, activates the wild-type and mutant enzymes, poxB3 and poxB4, 15-, 20-, and 70fold, respectively); Escherichia coli K-12 [Cunningham 1975]
- Triton X-100 (2.2 mM, activates the wild-type and mutant enzymes, poxB3 and poxB4, 32-, 4-, and 6fold, respectively. With the addition of alpha-chymotrypsin the activation of the mutant enzymes poxB3 and poxB4 is increased 14- and 39fold, respectively); Escherichia coli K-12 [Cunningham 1975]
- Zwitterionic detergents (the enzyme activity is stimulated 20- to 50fold, if the enzyme is removed from the membrane particulate fraction of the cell by incubation with a wide variety of amphiphiles); Escherichia coli [Blake 1978]

Activators (+):
- stimlating effect of phopholipids, if added directly to the assay mixtures. When water-soluble micellar preparations are substituted for direct addition of the phospholipid to the assay, all the phosphatides demonstrate higher specific activities for stimulating pyruvate oxidase. The differences originally noted in the activating capacities of the various cell envelope phospholipids are minimized. The Km values for the cell envelope phospholipids, synthetic phosphatidylethanolamine, lecithin, and lysolecithin range from 0.9 to 2.2 microM. The Km value for phosphatidylserine is 6.5 microM. The diacylphospholipids exhibit normal Michaelis-Menten kinetics. Lysophosphatides demonstrate considerable divergence from normal Michaelis-Menten kinetics; Escherichia coli [Cunningham 1971]
- the enzyme activity is stimulated 20- to 50fold, if the enzyme is removed from the membrane particulate fraction of the cell by incubation with a wide variety of amphiphiles; Escherichia coli [Blake 1978]
- cis-12-hydroxy-9-octadecenoic acid (119% of the activitation with palmitic acid); Escherichia coli [Kiuchi 1984]
- elaidic acid (122% of the activitation with palmitic acid); Escherichia coli [Kiuchi 1984]
- lauric acid (126% of the activitation with palmitic acid); Escherichia coli [Kiuchi 1984]
- lauric acid (activation by covalent attachment, binding site Lys544); Escherichia coli [Hamilton 1986]
- lecithin (the hydrophobic moieties of lecithin activate pyruvate oxidase whereas the hydrophilic portions of the molecule have no stimulatory effect); Escherichia coli [Cunningham 1971]
- linoleic acid (116% of the activitation with palmitic acid); Escherichia coli [Kiuchi 1984]
- linolelaidic acid (113% of the activitation with palmitic acid); Escherichia coli [Kiuchi 1984]
- linolenic acid (126% of the activitation with palmitic acid); Escherichia coli [Kiuchi 1984]
- Lipids (enzyme is activated by lipids, high affinity binding site); Escherichia coli [Hamilton 1986]
- lysophosphatidylethanolamine (highest stimulating activity among the phospholipid extracted from cell membranes tested, if the phospholipids are added directly to the assay mixtures. When water-soluble micellar preparations are substituted for direct addition of the phospholipid to the assay, all the phosphatides demonstrate higher specific activities for stimulating pyruvate oxidase, and the differences in their stimulating capacity are minimized); Escherichia coli [Cunningham 1971]
- myristic acid (109% of the activitation with palmitic acid); Escherichia coli [Kiuchi 1984]
- n-nonanoic acid (42% of the activitation with palmitic acid); Escherichia coli [Kiuchi 1984]
- oleic acid; Escherichia coli [Cunningham 1971]
- oleic acid (102% of the activitation with palmitic acid); Escherichia coli [Kiuchi 1984]
- palmitic acid; Escherichia coli [Cunningham 1971]
- palmitic acid (activation); Escherichia coli [Kiuchi 1984]
- palmitoleic acid (137% of the activitation with palmitic acid); Escherichia coli [Kiuchi 1984]
- trans-12-hydroxy-9-octadecenoic acid (103% of the activitation with palmitic acid); Escherichia coli [Kiuchi 1984]

KM:
- the rate of decarboxylation of pyruvate to form CO2, and hydroxyethylthiamine diphosphate for both activated and unactivated forms of the enzyme is identical within experimental error. The pseudo-first order rate constant for the decarboxylation step is 60-80 per s. The pseudo-first order rate of oxidation of hydroxyethylthiamine diphosphate and concomitant enzyme-bound flavin reduction with unactivated enzyme is 2.85 per s and increases 145fold for lipid-activated enzyme to 413 per s and 61fold for the proteolytically activated enzyme to 173 per s. The rate of oxidation of enzyme-FADH is very fast for both unactivated and activated enzyme, being 1041 per s and 645 per s, respectively. The FAD reduction step is the rate-limiting step in the overall reaction for unactivated enzyme. Alternatively, the rate-limiting step in the overall reaction with the activated enzyme shifts to one of the partial steps in the decarboxylation reaction; Escherichia coli [Bertagnolli 1991]
- the unactivated form of enzyme is markedly hysteretic. At low substrate concentration, there is an initial acceleration in enzyme turnover due to slow interconversion between two forms of the enzyme, one with low turnover and one which rapidly turns over. During turnover, even in the absence of lipid activators, some of the enzyme converts to the rapid-turnover form. This slow interconversion precludes a steady state from being established. Lipid activators shift the equilibrium to favor the rapid turnover form of the enzyme. Once the enzyme is locked into an activated conformation, the hysteresis is no longer observed. Activation results in both increased rates of electron transfer into and out of the flavin; Escherichia coli [Mather 1985]

kcat:
- 167 s-1 for pyruvate (pH and temperature not specified in the publication); Escherichia coli [Williams 1961]
- 60 s-1 for ferricyanide (without activation of the flavoprotein by proteolytic reactions, i.e. trypsin or chymotrypsin, pH and temperature not specified in the publication); Escherichia coli [Williams 1961]
- 883 s-1 for ferricyanide (with activation of the flavoprotein by proteolytic reactions, i.e. trypsin or chymotrypsin, pH and temperature not specified in the publication); Escherichia coli [Williams 1961]

Specific activity:
- purified enzyme, after crystallization, 6000 Units/mg protein; Escherichia coli [Williams 1961]
- the enzyme activity is stimulated 20- to 50fold, if the enzyme is removed from the membrane particulate fraction of the cell by incubation with a wide variety of amphiphiles; Escherichia coli [Blake 1978]
- 270 µmol/min/mg (270 micromol of ferricyanide min-1 mg-1 of flavoprotein subunit, 25°C, pH not specified in the publication); Escherichia coli [Marchal 2001]
- 60 µmol/min/mg (mutant poxB4 in presence of 20 microM SDS, pH and temperature not specified in the publication); Escherichia coli K-12 [Cunningham 1975]
- 90 µmol/min/mg (wild-type enzyme, pH and temperature not specified in the publication); Escherichia coli K-12 [Cunningham 1975]

Function:
- malfunction (inactivation of the pyruvate:quinone oxidoreductase results in a more efficient L-valine production in Corynebacterium glutamicum strain aceE A16); Corynebacterium glutamicum [Buchholz 2013]
- malfunction (there is a positive effect on L-valine production by the inactivation of the pyruvate:quinone oxidoreductase due to increased pyruvate availability); Corynebacterium glutamicum [Wieschalka 2012]
- physiological function (electron transport from pyruvate to oxygen in the liposome system generates a trans-membrane potential of at least 180 mV, negative inside, which is sensitive to the uncouplers carbonyl cyanide p-(trichloromethoxy)phenylhydrazone and valinomycin. A transmembrane potential is also generated by the oxidation of ubiquinol 1 by the terminal oxidase in the absence of the flavoprotein. The pyruvate oxidase can directly reduce ubiquinone 8 within the phospholipid bilayer, menaquinone 8 will not effectively substitute for ubiquinone 8 in this electron-transfer chain, and the cytochrome d terminal oxidase functions as a ubiquinol 8 oxidase and serves as a coupling site in the Escherichia coli aerobic respiratory chain); Escherichia coli [Koland 1984]
- physiological function (inactivation of the chromosomal pqo gene leads to the absence of pyruvate:quinone oxidoreductase activity. Growth and amino acid production are not affected under either condition tested. Introduction of plasmid-bound pqo into a pyruvate dehydrogenase complex-negative strain partially relieves the growth phenotype of this mutant, indicating that high pyruvate:quinone oxidoreductase activity can compensate for the function of the pyruvate dehydrogenase complex); Corynebacterium glutamicum [Schreiner 2006]
- physiological function (the activated enzyme can be efficiently regulated by the oxidation level of the quinone pool in natural membranes); Escherichia coli [Marchal 2001]
- physiological function (the cytochrome o complex functions as an efficient ubiquinol-8 oxidase in reconstituted proteoliposomes, and ubiquinone-8 serves as an electron carrier from the flavoprotein pyruvate oxidase to the cytochrome complex. Electron flow from the flavoprotein to oxygen in the reconstituted proteoliposomes generates a transmembrane potential of at least 120 mV, negative inside, which is sensitive to ionophore uncouplers and inhibitorso f the terminal oxidase. The minimal composition of this respiratory chain is a flavoprotein dehydrogenase, ubiquinone-8, and the cytochrome o complex); Escherichia coli [Carter 1985]

Expression:
- systematical substitution of cysteine at 18 amino acid positions within the C-terminal region to obtain a panel of proteins each having a single residue changed to cysteine. In the absence of pyruvate, the cysteine residues of the modified PoxB proteins fail to form disulfide bonds, generally fail to react with a large and rigid hydrophilic sulfhydryl reagent, 4-acetamido-4'-[(iodoacetyl)amino]stilbene-2,2'-disulfonic acid (IASD), and in some cases react weakly with a smaller more hydrophobic reagent, N-ethylmaleimide. In this conformation, the C termini appear fixed in a rigid environment having limited exposure to solvent. In the presence of pyruvate, all of the C-terminal cysteine residues, except the two most distal from the C terminus, react with both sulfhydryl reagents and readily formed disulfide cross-linked species. In the presence of lipid activators, Triton X-100 or dipalmitoylphosphatidylglycerol, a subset of the cysteine-substituted proteins no longer reacts with the membrane-impermeable IASD reagent, indicating penetration of these protein segments into the lipid micelle; Escherichia coli [Chang 1997]
- down-regulated (enzyme expression is reduced anaerobically); Escherichia coli [Steinsiek 2014]

Localisation:
- cell envelope (the pyruvate oxidase system and the electron transport system are associated with the cell envelope-membrane fraction); Escherichia coli [Cunningham 1975]
- cell membrane (cell membrane-associated); Escherichia coli [Recny 1982]
- cytoplasmic membrane (inner surface of the cytoplasmic membrane and is coupled to the Escherichia coli aerobic respiratory chain); Escherichia coli [Koland 1984]
- membrane (peripheral membrane enzyme); Escherichia coli [Blake 1978]
- membrane (peripheral membrane-associated enzyme); Escherichia coli [Hamilton 1986]

Variants:
- expression of a truncated gene lacking the last 24 amino acids of the C-terminus, thus being closely analogous to the activated species produced in vitro by limited chymotrypsin cleavage. The truncated protein is fully active in vitro in the absence of lipid, and its activity is not further increased by addition of lipid activators. The truncated enzyme fails to bind Triton X-114. Strains producing the truncated protein are devoid of oxidase activity in vivo; Escherichia coli [Grabau 1986a]
- A467T (mutant poxB4 is deficient in lipid activation. Mutation is located in the C-terminal half of the gene. The difference between poxB3 and poxB4 is the binding of Triton detergents); Escherichia coli K-12 [Cunningham 1975]
- A533T (in native gel electrophoresis, mutant enzymes show differing electrophoretic mobilities. A533T mobility is similar to wild-type, and slower than Y549Term); Escherichia coli [Wang 1991]
- A553V (in native gel electrophoresis, mutant enzymes show differing electrophoretic mobilities. A553V mobility is similar to wild-type, and slower than Y549Term); Escherichia coli [Wang 1991]
- E564P (in native gel electrophoresis, mutant enzymes show differing electrophoretic mobilities. E564P has the slowest mobilityamong the mutants tested); Escherichia coli [Wang 1991]
- R572E (in native gel electrophoresis, mutant enzymes show differing electrophoretic mobilities. R572E has the fastest mobility among the mutants tested); Escherichia coli [Wang 1991]
- R572G (in native gel electrophoresis, mutant enzymes show differing electrophoretic mobilities. R572G shows a midway mobility); Escherichia coli [Wang 1991]
- R572K (in native gel electrophoresis, mutant enzymes show differing electrophoretic mobilities. R572K mobility is similar to wild-type, and slower than Y549Term); Escherichia coli [Wang 1991]
- R572Term (deletion of last amino acid. In native gel electrophoresis, mutant enzymes show differing electrophoretic mobilities. R572Term shows a midway mobility); Escherichia coli [Wang 1991]
- S536P (mutant poxB3 is deficient in lipid activation but retains full catlytic activity. Mutation is located in the C-terminal half of the gene. The difference between poxB3 and poxB4 is the binding of Triton detergents); Escherichia coli K-12 [Cunningham 1975]
- W570Term (deletion of last three amino acids. In native gel electrophoresis, mutant enzymes show differing electrophoretic mobilities.. W570Term shows a midway mobility); Escherichia coli [Wang 1991]
- Y549Term (deletion of last 24 amino acids. In native gel electrophoresis, mutant enzymes show differing electrophoretic mobilities.. Y549Term shows a midway mobility); Escherichia coli [Wang 1991]

Subunits:
- when two poxB gene alleles coexist in cells either on a single plasmid or on two compatible plasmids, heterotetrameric species are formed in addition to homotetramers. The concentration of tetramer species varies according to the concentrations of the different subunit present. The distribution of each tetramer species seems virtually identical to those theoretically expected based on random mixing. The intrinsic activity of pyruvate oxidase is not affected by interactions among the four subunits. Each subunit of the tetramer catalyzes the oxidase reaction independently; Escherichia coli [Wang 1991]
- x * 62018, calculated; Escherichia coli [Grabau 1986b]
- tetramer (4 * 62000, SDS-PAGE); Escherichia coli [Wang 1991]

Molecular weight:
- 240000 Da (PAGE); Escherichia coli [Wang 1991]
- 265000 Da (determined by the Archibald method); Escherichia coli [Williams 1961]
- 60000 Da (the lauric acid-labeled enzyme is not digested neither by trypsin nor alpha-chymotrypsin in the presence of 0.1% SDS. Effective digestion is achieved by thermolysin, to a 45000 and a 15000 Da fragment); Escherichia coli [Hamilton 1986]
- 62000 Da (4 * 62000, SDS-PAGE); Escherichia coli [Wang 1991]
- 62018 Da (x * 62018, calculated); Escherichia coli [Grabau 1986b]

Crystal structure:
- the crystalline enzyme does not contain thiamine diphosphate but has an absolute thiamine diphosphate requirement for the reduction of the enzyme-bound FAD; Escherichia coli [Williams 1961]

Cloning:
- expressed in Escherichia coli BL21(DE3) cells; Escherichia coli [Li 2014]
- expressed in Escherichia coli strain CG3; Escherichia coli [Hamilton 1986]
- mutant genes, poxB3 and posB4, are cloned on plasmid pBR322; Escherichia coli K-12 [Cunningham 1975]

Purification:
- DEAE-Sephadex, ammonium sulfate precipitation, dialysis; Escherichia coli [Cunningham 1971]
- purified to homogeneity in the absence of detergents; Escherichia coli [Blake 1978]
- the enzyme is purified from an Escherichia coli strain CG3 harboring a plasmid carrying a plasmid th eoxidase gene; Escherichia coli [Hamilton 1986]
- the poxB4 mutant is purified from the strain CG3, carrying plasmid pYYC16, which overproduces the enzyme about 20fold. Purified on DEAE-cellulose, >90% pure; Escherichia coli K-12 [Cunningham 1975]

Renaturation:
- reconstitution of a minimal respiratory chain consisting of pyruvate oxidase and cytochrome d terminal oxidase plus ubiquinone8 incorporated in phospholipid vesicles. The catalytic velocity of the reconstituted liposome system is about 30% of that observed when the flavoprotein is reconstituted with Escherichia coli membranes; Escherichia coli [Koland 1984]
- reconstitution of enzyme with a supported lipidic structure. The activated enzyme can be efficiently regulated by the oxidation level of the quinone pool in natural membranes; Escherichia coli [Marchal 2001]
- reconstitution of the native enzymatically active protein can be accomplished by incubating equimolar concentrations of apomonomers and FAD at pH 6.5. The second order reaction of apomonomers with FAD to form an initial monomer-FAD complex is fast. The rate-limiting step for enzymatic reactivation appears to be the folding of the polypeptide chain in the monomer-FAD complex to reconstitute the three-dimensional FAD binding site prior to subunit reassociation. The subsequent formation of native tetramers proceeds via an essentially irreversible dimer assembly pathway; Escherichia coli [Recny 1982]
- removal of the lipids from the membrane particles by extraction with aqueous acetone or hydrolysis of the phospholipids by treatment with Bacillus cereus phospholipase C results in a complete loss of electron transport activity. Practically all the neutral lipids and 65% of the phospholipids are removed by this treatment. Phospholipase treatment results in a loss of 75% of the membrane phospholipid phosphorus. The diglycerides and the neutral lipids produced by phospholipase hydrolysis remain associated with the particles. Addition of neutral lipid and detergent hepta-D,L-alanyl-dodecylamide to the acetone-extracted material results in a restoration of 37% of the original particle activity. Addition of neutral lipid and hepta-DL-alanyl dodecylamide to phospholipase-treated particles completely restores the original electron transport activity. Addition of ubiquinone from either yeast or Escherichia coli will restore pyruvate oxidase activity when the quinones are supplemented with photoinactivated neutral lipid. No restoration of activity to phospholipase-treated particles is noted upon the addition of either menaquinone 6 or menaquinone 8 to the reconstitution system; Escherichia coli [Cunningham 1975]

Names used:
- EC 1.2.2.2 (formerly); Escherichia coli [Wang 1991]
- ECPOX; Escherichia coli [BRENDA reference 700962]
- POX; Lacticaseibacillus casei [Ianniello 2016]
- poxB; Escherichia coli, Sulfurospirillum multivorans [Chang 1997, Li 2014, Steinsiek 2014, Goris 2015]
- POXEC; Escherichia coli [Bertagnolli 1993]
- pqo; Corynebacterium glutamicum [Schreiner 2006, Buchholz 2013, Wieschalka 2012]
- pyruvate (quinone) dehydrogenase; Sulfurospirillum multivorans [Goris 2015]
- pyruvate oxidase; Escherichia coli, Escherichia coli K-12, Lacticaseibacillus casei [Blake 1978, Williams 1961, Cunningham 1971, Kiuchi 1984, Grabau 1986a, Marchal 2001, Cunningham 1975, Wang 1991, Hamilton 1986, Ianniello 2016, Steinsiek 2014]
- pyruvate oxidase (enzyme also catalyzes the formation of acetoin from pyruvate and acetaldehyde); Escherichia coli [Bertagnolli 1993]
- pyruvate oxidase B; Escherichia coli [Li 2014]
- pyruvate:quinone oxidoreductase; Corynebacterium glutamicum [Schreiner 2006, Buchholz 2013, Wieschalka 2012]
- pyruvate:ubiquinone-8-oxidoreductase; Escherichia coli [Wang 1991]
- ubiquinione-dependent pyruvate oxidase; Escherichia coli [Koland 1984]
- ubiquinone-dependent pyruvate oxidase; Escherichia coli [Carter 1985, Borisov 2015]

References:
[Blake 1978] Blake, R.; Hager, L.P. Activation of pyruvate oxidase by monomeric and micellar amphiphiles (1978), J. Biol. Chem., 253, 1963-1971.
[Williams 1961] Williams, F.R.; Hager, L.P. A crystalline flavin pyruvate oxidase (1961), J. Biol. Chem., 236, PC36-PC37.
[Cunningham 1971] Cunningham, C.C.; Hager, L.P. Crystalline pyruvate oxidase from Escherichia coli. II. Activation by phospholipids (1971), J. Biol. Chem., 246, 1575-1582.
[BRENDA reference 700962] BRENDA reference 700962 
[Kiuchi 1984] Kiuchi, K.; Hager, L.P. Reconstitution of the lipid-depleted pyruvate oxidase system of Escherichia coli: the palmitic acid effect (1984), Arch. Biochem. Biophys., 233, 776-784.
[Bertagnolli 1993] Bertagnolli, B.L.; Hager, L.P. Role of flavin in acetoin production by two bacterial pyruvate oxidases (1993), Arch. Biochem. Biophys., 300, 364-371.
[Koland 1984] Koland, J.G.; Miller, M.J.; Gennis, R.B. Reconstitution of the membrane-bound, ubiquinone-dependent pyruvate oxidase respiratory chain of Escherichia coli with the cytochrome d terminal oxidase (1984), Biochemistry, 23, 445-453.
[Grabau 1986a] Grabau, C.; Cronan, J.E., Jr. In vivo function of Escherichia coli pyruvate oxidase specifically requires a functional lipid binding site (1986), Biochemistry, 25, 3748-3751.
[Chang 1997] Chang, Y.Y.; Cronan, J.E., Jr. Sulfhydryl chemistry detects three conformations of the lipid binding region of Escherichia coli pyruvate oxidase (1997), Biochemistry, 36, 11564-11573.
[Marchal 2001] Marchal, D.; Pantigny, J.; Laval, J.M.; Moiroux, J.; Bourdillon, C. Rate constants in two dimensions of electron transfer between pyruvate oxidase, a membrane enzyme, and ubiquinone (coenzyme Q8), its water-insoluble electron carrier (2001), Biochemistry, 40, 1248-1256.
[Schreiner 2006] Schreiner, M.E.; Riedel, C.; Holatko, J.; Patek, M.; Eikmanns, B.J. Pyruvate:quinone oxidoreductase in Corynebacterium glutamicum: molecular analysis of the pqo gene, significance of the enzyme, and phylogenetic aspects (2006), J. Bacteriol., 188, 1341-1350.
[Cunningham 1975] Cunningham, C.C.; Hager, L.P. Reactivation of the lipid-depleted pyruvate oxidase system from Escherichia coli with cell envelope neutral lipids (1975), J. Biol. Chem., 250, 7139-7146.
[Recny 1982] Recny, M.A.; Hager, L.P. Reconstitution of native Escherichia coli pyruvate oxidase from apoenzyme monomers and FAD (1982), J. Biol. Chem., 257, 12878-12886.
[Carter 1985] Carter, K.; Gennis, R.B. Reconstitution of the Ubiquinone-dependent pyruvate oxidase system of Escherichia coli with the cytochrome o terminal oxidase complex (1985), J. Biol. Chem., 260, 10986-10990.
[Mather 1985] Mather, M.W.; Gennis, R.B. Kinetic studies of the lipid-activated pyruvate oxidase flavoprotein of Escherichia coli (1985), J. Biol. Chem., 260, 16148-16155.
[Bertagnolli 1991] Bertagnolli, B.L.; Hager, L.P. Activation of Escherichia coli pyruvate oxidase enhances the oxidation of hydroxyethylthiamin pyrophosphate (1991), J. Biol. Chem., 266, 10168-10173.
[Wang 1991] Wang, A.Y.; Chang, Y.Y.; Cronan, J.E., Jr. Role of the tetrameric structure of Escherichia coli pyruvate oxidase in enzyme activation and lipid binding (1991), J. Biol. Chem., 266, 10959-10966.
[Grabau 1986b] Grabau, C.; Cronan, J.E., Jr. Nucleotide sequence and deduced amino acid sequence of Escherichia coli pyruvate oxidase, a lipid-activated flavoprotein (1986), Nucleic Acids Res., 14, 5449-5460.
[Hamilton 1986] Hamilton, S.E.; Recny, M.; Hager, L.P. Identification of the high-affinity lipid binding site in Escherichia coli pyruvate oxidase (1986), Biochemistry, 25, 8179-8183.
[Buchholz 2013] Buchholz, J.; Schwentner, A.; Brunnenkan, B.; Gabris, C.; Grimm, S.; Gerstmeir, R.; Takors, R.; Eikmanns, B.J.; Blombach, B. Platform Engineering: Corynebacterium glutamicum with reduced pyruvate dehydrogenase complex activity for improved production of L-lysine, L-valine, and 2-ketoisovalerate (2013), Appl. Environ. Microbiol., 79, 5566-5575.
[Wieschalka 2012] Wieschalka, S.; Blombach, B.; Eikmanns, B.J. Engineering Corynebacterium glutamicum for the production of pyruvate (2012), Appl. Microbiol. Biotechnol., 94, 449-459.
[Ma 2015] Ma, C.; Yu, Z.; Lu, Q.; Zhuang, L.; Zhou, S. Anaerobic humus and Fe(III) reduction and electron transport pathway by a novel humus-reducing bacterium, Thauera humireducens SgZ-1 (2015), Appl. Microbiol. Biotechnol., 99, 3619-3628.
[Borisov 2015] Borisov, V.B.; Verkhovsky, M.I. Oxygen as acceptor (2015), EcoSal Plus, 6, 2.
[Li 2014] Li, Z.; Nimtz, M.; Rinas, U. The metabolic potential of Escherichia coli BL21 in defined and rich medium (2014), Microb. Cell Fact., 13, 45.
[Ianniello 2016] Ianniello, R.G.; Zotta, T.; Matera, A.; Genovese, F.; Parente, E.; Ricciardi, A. Investigation of factors affecting aerobic and respiratory growth in the oxygen-tolerant strain Lactobacillus casei N87 (2016), PLoS ONE, 11, e0164065.
[Steinsiek 2014] Steinsiek, S.; Stagge, S.; Bettenbrock, K. Analysis of Escherichia coli mutants with a linear respiratory chain (2014), PLoS ONE, 9, e87307.
[Goris 2015] Goris, T.; Schiffmann, C.L.; Gadkari, J.; Schubert, T.; Seifert, J.; Jehmlich, N.; von Bergen, M.; Diekert, G. Proteomics of the organohalide-respiring Epsilonproteobacterium Sulfurospirillum multivorans adapted to tetrachloroethene and other energy substrates (2015), Sci. Rep., 5, 13794.